The Porin-Sphingomyelinase Fusion Protein, SpmT (SpmT) Family (TC 1.B.79)
============================================================

Transporter Classification Database family. Class 1: Channels/Pores; subclass 1.B: β-Barrel Porins.

The Mycobacterium tuberculosis (Mtb) protein, Rv0888, called SpmT (sphingomyelinase of Mycobacterium tuberculosis), possesses potent sphingomyelinase activity, cleaving sphingomyelin, a major lipid in eukaryotic cells, into ceramide and phosphocholine, which are then utilized by Mtb as carbon, nitrogen and phosphorus sources. An spmT deletion mutant could not grow on sphingomyelin as a sole carbon source and replicated poorly in macrophages, indicating that Mtb utilizes sphingomyelin during infection. SpmT is an unusual membrane protein with a surface-exposed C-terminal sphingomyelinase domain and a putative 8 β-stranded N-terminal barrel-forming channel domain that mediated glucose and phosphocholine uptake across the outer membrane in an M. smegmatis porin mutant. Erythrocyte membranes contain up to 27% sphingomyelin. The finding that SpmT accounts for half of Mtb's hemolytic activity is consistent with its sphingomyelinase activity and the observation that SpmT levels are increased in the presence of erythrocytes and sphingomyelin by 5- and 100-fold, respectively (Speer et al. 2015).